his-15 (WB:WBGene00001889)
Organism: Caenorhabditis elegans
Type: Gene Ontology causal activity model

Annotated activities:
- his-11 acts in innate immune response [PMID 16968778]